# Apoptosome, 700 kDa

Organism: Homo sapiens
Source: CORUM
Purification: ion exchange chromatography
Reference: PMID 10692394

Cytochrome C binds to Apaf-1 to form a procaspase-9-activating heptameric protein complex named apoptosome. (PMID:16251271)

Subunits (3):
- APAF1 (apoptotic peptidase activating factor 1): Apoptotic protease-activating factor 1
- CASP9 (caspase 9): Caspase-9
- CYCS (cytochrome c, somatic): Cytochrome c

Synonyms: APAF1-CASP9-CYCS complex
Functions: cytoplasm; apoptotic process
